L-lysine biosynthesis via DAP pathway in Shigella flexneri serotype 5b (strain 8401)

Class: Amino-acid biosynthesis

Sub-pathway: (S)-tetrahydrodipicolinate from L-aspartate
Step 3 of 4: 4-hydroxy-tetrahydrodipicolinate synthase, gene dapA (SFV_2523), UniProt Q0T239, EC 4.3.3.7
  L-aspartate 4-semialdehyde + pyruvate = (2S,4S)-4-hydroxy-2,3,4,5-tetrahydrodipicolinate + H2O + H(+) [RHEA:34171]
  Location: Cytoplasm
  Function: Catalyzes the condensation of (S)-aspartate-beta-semialdehyde [(S)-ASA] and pyruvate to 4-hydroxy-tetrahydrodipicolinate (HTPA).
  Evidence for the pathway: by sequence model

Sub-pathway: LL-2,6-diaminopimelate from (S)-tetrahydrodipicolinate (succinylase route)
Step 1 of 3: 2,3,4,5-tetrahydropyridine-2,6-dicarboxylate N-succinyltransferase, gene dapD (SFV_0149), UniProt Q0T843, EC 2.3.1.117
  (S)-2,3,4,5-tetrahydrodipicolinate + succinyl-CoA + H2O = (S)-2-succinylamino-6-oxoheptanedioate + CoA [RHEA:17325]
  Location: Cytoplasm
  Evidence for the pathway: by sequence model
Step 3 of 3: Succinyl-diaminopimelate desuccinylase, gene dapE (SFV_2516), UniProt Q0T246, EC 3.5.1.18
  N-succinyl-(2S,6S)-2,6-diaminopimelate + H2O = (2S,6S)-2,6-diaminopimelate + succinate [RHEA:22608]
  Cofactors: Zn(2+), Co(2+)
  Evidence for the pathway: by sequence model

Sub-pathway: DL-2,6-diaminopimelate from LL-2,6-diaminopimelate
Step 1 of 1: Diaminopimelate epimerase, gene dapF (SFV_3690), UniProt Q0SZ00, EC 5.1.1.7
  (2S,6S)-2,6-diaminopimelate = meso-2,6-diaminopimelate [RHEA:15393]
  Location: Cytoplasm
  Evidence for the pathway: by sequence model
